EC 2.7.4.32: farnesyl phosphate kinase (BRENDA)
MetaCyc pathways: farnesylcysteine salvage pathway

Protein:
- Arabidopsis thaliana [Fitzpatrick 2011]

Substrates and products:
- the enzyme is specific for CTP as phosphate donor; Arabidopsis thaliana [Fitzpatrick 2011]
- CTP + (2E,6E)-farnesyl phosphate -> CDP + (2E,6E)-farnesyl diphosphate; Arabidopsis thaliana [Fitzpatrick 2011]

Expression:
- down-regulated (in wild-type plants, exogenous abscisic acid represses FOLK gene expression); Arabidopsis thaliana [Fitzpatrick 2011]

Cloning:
- expression Saccharomyces cerevisiae; Arabidopsis thaliana [Fitzpatrick 2011]

References:
[Fitzpatrick 2011] Fitzpatrick, A.H.; Bhandari, J.; Crowell, D.N. Farnesol kinase is involved in farnesol metabolism, ABA signaling and flower development in Arabidopsis (2011), Plant J., 66, 1078-1088.